One carbon pool by folate in an organism that the file does not name
Subsystem of OptFlux repository model iCyp752, a genome-scale metabolic model of an organism that the file does not name. It holds 8 reactions and 7 genes.
The model file names no subsystems; reactions are grouped by the subsystem or pathway that their identifiers have in BiGG, VMH, KEGG or MetaCyc, so a group may be only a fragment of its pathway.

1. 5,10-methylenetetrahydrofolate:NADP+ oxidoreductase (rxn00907), EC 1.5.1.5
   NADP + 5-10-Methylenetetrahydrofolate <-> NADPH + 5-10-Methenyltetrahydrofolate  (cytosol)
   Genes: PCC8801_1592

2. 5,10-Methenyltetrahydrofolate 5-hydrolase(decyclizing) (rxn01211), EC 3.5.4.9
   H2O + 5-10-Methenyltetrahydrofolate <-> H+ + 10-Formyltetrahydrofolate  (cytosol)
   Genes: PCC8801_1592

3. 10-Formyltetrahydrofolate:L-methionyl-tRNA N-formyltransferase (rxn06538), EC 2.1.2.9
   L-Methionyl-tRNA + 10-Formyltetrahydrofolate -> H+ + Tetrahydrofolate + N-Formylmethionyl-tRNA  (cytosol)
   Genes: PCC8801_1548

4. 5,6,7,8-Tetrahydrofolate:NADP+ oxidoreductase (rxn00686), EC 1.5.1.3
   NADP + Tetrahydrofolate <-> H+ + NADPH + Dihydrofolate  (cytosol)
   Genes: PCC8801_0544

5. S-Aminomethyldihydrolipoylprotein:(6S)-tetrahydrofolate (rxn01652), EC 2.1.2.10
   H2O + 5-10-Methenyltetrahydrofolate -> H+ + 5-Formyltetrahydrofolate  (cytosol)
   Genes: PCC8801_0063 or PCC8801_3824

6. 5-Formyltetrahydrofolate cyclo-ligase (ADP-forming) (rxn01653), EC 6.3.3.2
   ATP + 5-Formyltetrahydrofolate -> ADP + Phosphate + 5-10-Methenyltetrahydrofolate  (cytosol)
   Genes: PCC8801_3715

7. 5-methyltetrahydrofolate:NADP+ oxidoreductase (rxn00910), EC 1.7.99.5
   2 H+ + NADPH + 5-10-Methylenetetrahydrofolate -> NADP + 5-Methyltetrahydrofolate  (cytosol)
   Genes: PCC8801_2050

8. 5-methyltetrahydrofolate:NAD+ oxidoreductase (rxn04954), EC 1.5.1.20
   NADH + 2 H+ + 5-10-Methylenetetrahydrofolate -> NAD + 5-Methyltetrahydrofolate  (cytosol)
   Genes: PCC8801_2050

Genes: PCC8801_1548, PCC8801_0544, PCC8801_1592, PCC8801_2050, PCC8801_0063, PCC8801_3824, PCC8801_3715